Pathway: D-ribose degradation
Organism: Thermotoga maritima (strain ATCC 43589 / DSM 3109 / JCM 10099 / NBRC 100826 / MSB8)

Class: Carbohydrate metabolism

Sub-pathway: D-ribose 5-phosphate from beta-D-ribopyranose
Step 1 of 2: D-ribose pyranase, gene rbsD (TM_0959), UniProt Q9X054, EC 5.4.99.62
  beta-D-ribopyranose = beta-D-ribofuranose [RHEA:25432]
  Location: Cytoplasm
  Evidence for the pathway: by sequence model
